A KEGG ortholog group

## Reactions catalysed
- L-Serine + Pyruvate <=> Hydroxypyruvate + L-Alanine (R00585)

## Pathways
- Glycine, serine and threonine metabolism (map00260)
- Metabolic pathways (map01100)

## Functional classification
- Enzymes > 2. Transferases > 2.6  Transferring nitrogenous groups > 2.6.1  Transaminases > 2.6.1.51  this ortholog

This ortholog is serine---pyruvate transaminase.
KEGG ortholog K13290
EC: 2.6.1.51

## Cross-references
- COG: COG0075
- GO: 0004760

## References
- Yang C et al. Glycerate 2-kinase of Thermotoga maritima and genomic reconstruction of related metabolic pathways. J Bacteriol 190:1773-82 (2008) doi:10.1128/JB.01469-07
